2'-deoxyuridine
Type: small molecule
Organism: Homo sapiens
Identifier: CHEBI:16450

Targets:
1. 2'-deoxyuridine (small molecule) up-regulates the quantity of dUMP(2-) (small molecule) as its precursor. PMID 25215937